MNXR133375: aminobutyraldehyde dehydrogenase

Reaction: (R)-glycerate (MNXM1136254) + 2 H(+) (MNXM1) + NADPH (MNXM738702) = NADP(+) (MNXM5) + glyceraldehyde (MNXM8672) + H2O (WATER)
Mass and charge balanced.
EC numbers: 1.2.1.19 (aminobutyraldehyde dehydrogenase); 1.2.1.4 (aldehyde dehydrogenase (NADP(+))); 1.2.1.5 (aldehyde dehydrogenase [NAD(P)(+)])

The same reaction in each source database:
- SABIO-RK 7330: H2O + NADP+ + Glyceraldehyde = H+ + NADPH + Glycerate
